radicicol, monocillin I, monocillin II, monocillin III biosynthetic gene cluster from Colletotrichum graminicola M1.001 (MIBiG BGC0002887)

Organism: Colletotrichum graminicola M1.001 (NCBI taxon 645133)
Biosynthetic class: PKS, Type I
Locus: GG697471.1, positions 6098-27811. Evidence linking the locus to the compound: Correlation of genomic and metabolomic data [doi:10.1016/j.mycres.2009.10.001, doi:10.1186/s12864-016-2546-0]; Homology-based prediction [doi:10.1016/j.chembiol.2008.10.006, doi:10.1186/s12864-016-2546-0]
Annotation: completeness complete, quality high, entry pending.

Compounds
radicicol: also called monorden; C18H17ClO6, 364.0714 Da; class Macrocyclic polyketide; SMILES C[C@@H]1C[C@@H]2[C@H](O2)/C=C\C=C\C(=O)CC3=C(C(=CC(=C3Cl)O)O)C(=O)O1; bioactivity: other at 1.0 micromolar; structure evidence: NMR [doi:10.1016/j.mycres.2009.10.001]; database ids pubchem:6323491
monocillin I: C18H18O6, 330.1103 Da; SMILES C[C@@H]1C[C@@H]2[C@H](O2)/C=C\C=C\C(=O)CC3=C(C(=CC(=C3)O)O)C(=O)O1; structure evidence: NMR [doi:10.1016/j.mycres.2009.10.001]; database ids chembl:CHEMBL215853, pubchem:6440561
monocillin II: C18H20O4, 300.1362 Da; SMILES C[C@H]1C/C=C/CC/C=C/C(=O)CC2=C(C(=CC=C2)O)C(=O)O1; bioactivity: other at 1.0 micromolar; structure evidence: NMR [doi:10.1016/j.mycres.2009.10.001]; database ids pubchem:6478915
monocillin III: C18H20O6, 332.1260 Da; SMILES C[C@@H]1C[C@@H]2[C@H](O2)CC/C=C/C(=O)CC3=C(C(=CC(=C3)O)O)C(=O)O1; structure evidence: NMR [doi:10.1016/j.mycres.2009.10.001]; database ids pubchem:23305941

Genes, in cluster order
GLRG_11836 (EFQ36690.1; 2086 aa, - strand): Non-reducing polyketide synthase. predicted role: biosynthetic; domain order SAT - PKS_KS(Iterative-KS) - PKS_AT - PT - PP-binding
GLRG_11837 (EFQ36691.1; 512 aa, + strand): Halogenase. predicted role: biosynthetic, additional; domains Trp_halogenase
GLRG_11838 (EFQ36692.1; 512 aa, + strand): Major facilitator superfamily transporter. predicted role: transport
GLRG_11839 (EFQ36693.1; 508 aa, - strand): Cytochrome P450. predicted role: biosynthetic, additional; domains p450
GLRG_11840 (EFQ36694.1; 2394 aa, + strand): Highly-reducing polyketide synthase. predicted role: biosynthetic; domain order PKS_KS(Iterative-KS) - PKS_AT - PKS_DH - PKS_ER - PKS_KR - PKS_PP

References: doi:10.1016/j.mycres.2009.10.001, doi:10.1186/s12864-016-2546-0, doi:10.1016/j.chembiol.2008.10.006, doi:10.1104/pp.107.101808